# CCNB1+CDK1
Organism: Homo sapiens
Identifier: complex of P06493_P14635

Regulation collected from pathway and interaction resources:
1. CDC25B (M-phase inducer phosphatase 2) activates CCNB1+CDK1 [KEGG-MEDICUS, SIGNOR; PMID 7880537]
2. CDC25C (M-phase inducer phosphatase 3) activates CCNB1+CDK1 [KEGG-MEDICUS, SIGNOR; PMID 10913154]
3. CDKN1A (Cyclin-dependent kinase inhibitor 1) inhibits CCNB1+CDK1 [KEGG-MEDICUS, SIGNOR; PMID 10913154]
4. GADD45A (Growth arrest and DNA damage-inducible protein GADD45 alpha) inhibits CCNB1+CDK1 [SIGNOR; PMID 10362260]
5. Signalling regulators without a cited paper, each inhibits CCNB1+CDK1: WEE1 [KEGG-MEDICUS]

Intercellular roles and location: intracellular